# COP9 signalosome complex subunit 12
KEGG ortholog K24364
Symbol: CSN12

Functional classification
KEGG Orthology (KO) > Brite Hierarchies > Protein families: genetic information processing > Ubiquitin system
Ubiquitin system > Deubiquitinating enzyme (DUB) > UBL-specific proteases (ULPs) > COP9 signalosome (CSN) complex

Genes in model organisms
Saccharomyces cerevisiae (budding yeast): CSN12
Schizosaccharomyces pombe (fission yeast): SPOM_SPAC1B3.08

Cross-references
COG: COG5600

References
Maytal-Kivity V et al. COP9 signalosome components play a role in the mating pheromone response of S. cerevisiae. EMBO Rep 3:1215-21 (2002) doi:10.1093/embo-reports/kvf235
